Methylated amine (cpd12107) in ModelSEED biochemistry

formula CH5NR, charge 1, mass 31.0; SMILES *[NH2+]C

Synonyms: a methylated amine; a methylated primary amine

KEGG C02436; ChEBI 131823

Formed in:
- S-Adenosyl-L-methionine + Amine <=> S-Adenosyl-homocysteine + Methylated amine (rxn06248, EC 2.1.1.49)
- S-Adenosyl-L-methionine + Substituted amine <=> S-Adenosyl-homocysteine + H+ + Methylated amine (rxn39364)
- S-Adenosyl-L-methionine + Aralkylamine <=> S-Adenosyl-homocysteine + H+ + Methylated amine (rxn49527)
- S-Adenosyl-L-methionine + Tertiary amine <=> S-Adenosyl-homocysteine + H+ + Methylated amine (rxn53599)